A lipid-related gene of Macaca mulatta (LIPID MAPS Proteome Database).

KEGG pathways: Butanoate metabolism; Metabolic pathways
GO function: fatty acid ligase activity (IEA)
GO process: fatty acid biosynthetic process (IEA)
GO component: mitochondrial matrix (IEA)
Domains: AMP-binding enzyme C-terminal domain; AMP-binding, conserved site; AMP-dependent synthetase/ligase

Name of this entry: ACSM3, acyl-CoA synthetase medium-chain family member 3 (Macaca mulatta).